Text mining of the figure suggests these Homo sapiens genes: APOM, SPHK1, SPHK2, S1PR1, SPNS2, DES

Caption: De novo SL biosynthesis and S1P metabolism. S1P is the product of ceramide metabolism, which can be originated by three pathways: 1) sphingomyelin catabolism in the plasma membrane; 2) salvage pathway in the lysosome; and 3) de novo biosynthesis in the ER membrane. (1a) Sphingomyelinase (SMase) catabolizes sphingomyelin (SM) into ceramide, which is transformed into sphingosine (Sph) by ceramidase and finally phosphorylated by SPHK-1/2 to form S1P; (1b) the salvage pathway involves first the breakdown of SM and complex SLs into ceramide and then sphingosine in the endolysosomal compartment; and (1c) de novo biosynthesis initiates with the condensation of serine and palmitoyl-CoA into 3-ketosphinaganine by serine-palmitoyltransferase (SPT), the rate-limiting enzyme of this pathway. Nogo-B binds to and inhibits the activity of SPT. In the next step, 3-ketosphinganine is rapidly converted into sphinganine by ketodihydrosphingosine reductase (KDHR). Dihydroceramide synthase (dihydro-CerS) converts sphinganine into dihydroceramide, which is further catabolized into ceramide by dihydroceramide desaturase (DES). Ceramide can be transformed into higher-order SLs, such as glycosphingolipids (GSL) and SM, or metabolized into Sph and ultimately S1P. Once produced, S1P can follow three different paths: (2a) it can be dephosphorylated into Sph by S1P phosphatase (SPP) to form ceramide; (2b) it can be irreversibly degraded by the S1P lyase; or (2c) it can be transported out of the cell, through transporters, such as spinster 2 (Spns2). Once released by (3a) ECs or (3b) red blood cells (RBCs), (4) S1P binds to circulating protein carriers, ApoM on the HDL (≈65%) or albumin (≈35%), which transport and deliver S1P to S1PRs. Endothelial-derived S1P can also directly activate the S1PR1/3 in an autocrine manner to regulate vascular tone. (5) S1P can be recycled and converted into Sph, which is uptaken by RBC or EC and converted to S1P.
Paper: S1P Signaling and De Novo Biosynthesis in Blood Pressure Homeostasis. Anna Cantalupo, et al. J Pharmacol Exp Ther. 2016 Aug;358(2):359-370. PMC4959106, F1
Pathway figure: De novo SL biosynthesis and S1P metabolism
